Pathway figure: Mechanistic synergy between RT and ICIs
Paper: Synergizing Radiotherapy and Immune Checkpoint Inhibitors in Malignant Solid Tumours: Mechanistic Insights and Translational Frontiers. Jiahui Dai, et al. Expert Rev Mol Med. 2026;28(NA). PMC13148430, F1
Candidate Homo sapiens genes, from OCR of the figure and alias matching: CD40, CCL22, ICAM1, HMGB1, APCS, CGAS

Caption: Mechanistic synergy between RT and ICIs. RT induces DNA damage and ICD, leading to antigen release, dendritic cell activation and IFN-I signalling through the cGAS-STING pathway. These processes promote T-cell infiltration and antitumour immunity. ICIs counteract RT-induced PD-L1 upregulation and sustain cytotoxic T-cell activity, achieving durable systemic immune responses. Created in BioRender. Abbreviations: APCs: antigen-presenting cells; ATP: adenosine triphosphate; CAFs: cancer-associated fibroblasts; CCL22: chemokine (C-C motif) ligand 22; CRT: calreticulin; CTLs: cytotoxic T lymphocytes; cGAS: cyclic GMP-AMP synthase; cGAS-STING: cyclic GMP-AMP synthase–stimulator of interferon genes pathway; DAMPs: damage-associated molecular patterns; DCs: dendritic cells; ECs: endothelial cells; HSPs: heat shock proteins; HMGB1: high mobility group box 1; IL-10: interleukin-10; MDSCs: myeloid-derived suppressor cells; STING: stimulator of interferon genes; Tregs: regulatory T cells; TAMs: tumour-associated macrophages; TLRs: Toll-like receptors; TGF-β: transforming growth factor-β; IFN-I: type I interferons
